TRNA-queuosine biosynthesis in Oleidesulfovibrio alaskensis (strain ATCC BAA-1058 / DSM 17464 / G20) (Desulfovibrio alaskensis)

Class: tRNA modification

Member: S-adenosylmethionine:tRNA ribosyltransferase-isomerase, gene queA (Dde_0042), UniProt Q317N3, EC 2.4.99.17
  7-aminomethyl-7-carbaguanosine(34) in tRNA + S-adenosyl-L-methionine = epoxyqueuosine(34) in tRNA + adenine + L-methionine + 2 H(+) [RHEA:32155]
  Location: Cytoplasm
  Function: Transfers and isomerizes the ribose moiety from AdoMet to the 7-aminomethyl group of 7-deazaguanine (preQ1-tRNA) to give epoxyqueuosine (oQ-tRNA).
  Evidence for the pathway: by sequence model
Member: Queuine tRNA-ribosyltransferase, gene tgt (Dde_2844), UniProt Q30XF7, EC 2.4.2.29
  7-aminomethyl-7-carbaguanine + guanosine(34) in tRNA = 7-aminomethyl-7-carbaguanosine(34) in tRNA + guanine [RHEA:24104]
  Cofactors: Zn(2+)
  Function: Catalyzes the base-exchange of a guanine (G) residue with the queuine precursor 7-aminomethyl-7-deazaguanine (PreQ1) at position 34 (anticodon wobble position) in tRNAs with GU(N) anticodons (tRNA-Asp, -Asn, -His and -Tyr). Catalysis occurs through a double-displacement mechanism. The nucleophile active site attacks the C1' of nucleotide 34 to detach the guanine base from the RNA, forming a covalent enzyme-RNA intermediate. The proton acceptor active site deprotonates the incoming PreQ1, allowing a nucleophilic attack on the C1' of the ribose to form the product. After dissociation, two additional enzymatic reactions on the tRNA convert PreQ1 to queuine (Q), resulting in the hypermodified nucleoside queuosine (7-(((4,5-cis-dihydroxy-2-cyclopenten-1-yl)amino)methyl)-7-deazaguanosine).
  Evidence for the pathway: by sequence model
